# References for The Secretin Auxiliary Lipoprotein (SAL) Family (TC 8.A.2)

Hardie, K.R., A. Seydel, I. Guilvout and A.P Pugsley (1996a). The secretin-specific, chaperone-like protein of the general secretory pathway: separation of proteolytic protection and piloting functions. Mol. Microbiol. 22: 967-976.
Hardie, K.R., S. Lory and A.P Pugsley (1996a). Insertion of an outer membrane protein in Escherichia coli requires a chaperone-like protein. EMBO J. 15: 978-988.
Shevchik, V.E. and G. Condemine (1998). Functional characterization of the Erwinia chrysanthemi OutS protein, an element of a type II secretion system. Microbiol. 144: 3219-3228.